Pathway figure: Biomechanical Regulatory Factors and Therapeutic Targets in Keloid Fibrosis
Paper: Biomechanical Regulatory Factors and Therapeutic Targets in Keloid Fibrosis. Fan Feng, et al. Front Pharmacol. 2022;13:906212. PMC9124765, F2
Automatic matches of the figure's words to Homo sapiens gene names (unchecked): RHOA, SMAD7, SMAD2, SMAD3, SMAD4
Automatic matches of the figure's words to Mus musculus gene names (unchecked): Rhoa, Smad7, Smad2, Smad3, Smad4, ras

Caption: Main Mechanotransduction Signaling Pathways in keloid. TGF-β/Smad, integrin/FAK, YAP/TAZ signaling pathways and Calcium ion signaling are the main mechanotransduction signaling pathways that mediate mechanoresponsiveness. TGF-β senses mechanical forces and signals through Smads, where Smad2/3 binds to Smad4 and enters the nucleus, where they bind DNA and initiate trans-activation of target genes. Integrin signaling induces gene expression through FAK/Erk pathway, and also interferes with TGF-β/Smad signaling pathway. Mechanical stimulation can promote YAP to nuclear transfer and function. The Gq-coupled receptor activated by stretch stimulation can activate PLCβ and produce DAG and IP3. IP3 acts on the intracellular calcium pool to release Ca2+, resulting in the increase of intracellular free calcium ion concentration and the subsequent intracellular reaction of Raf/MEK/Erk pathway.
